Mining Indole Alkaloid Synthesis Gene Clusters from Genomes of 53 Claviceps Strains Revealed Redundant Gene Copies and an Approximate Evolutionary Hourglass Model
Mining Indole Alkaloid Synthesis Gene Clusters from Genomes of 53 Claviceps Strains Revealed Redundant Gene Copies and an Approximate Evolutionary Hourglass Model. Miao Liu, et al. Toxins (Basel). 2021 Nov;13(11):799. PMC8625505, F1

The ergot alkaloid biosynthetic pathway in Claviceps spp. Modified from Young et al. [] and Robinson and Panaccione [].
